Biosynthesis of 1,3,6,8-tetrahydroxynaphthalene in Glarea lozoyensis

Organism: Glarea lozoyensis (NCBI taxon 101852)
Biosynthetic class: PKS
Locus: AF549411.1, positions 31-7590
Annotation: completeness unknown, quality questionable.

Compounds
- 1,3,6,8-tetrahydroxynaphthalene: C10H8O4, 192.0423 Da; SMILES C1=C2C=C(C=C(C2=C(C=C1O)O)O)O; database ids pubchem:440202

Genes, in cluster order
- pks1 (AAN59953.1; 2124 aa, + strand): polyketide synthase 1. predicted role: biosynthetic; domain order SAT - PKS_KS(Iterative-KS) - PKS_AT - PT - ACP - PP-binding - Thioesterase

References: PMID 12589439